# sphingomyelin phosphodiesterase 1
Class: enzyme
Family: Sphingomyelin phosphodiesterase
Genes: human SMPD1; mouse Smpd1; rat Smpd1

Ligands:
- WJYK50 (inhibitor, inhibition; pIC50 6.1; human; PMID 31944697)
- WJYK50 (inhibitor, inhibition; pIC50 6.3; human; PMID 29649738)
- compound 21b [PMID: 31944697] (inhibitor, inhibition; pIC50 6.5; human; PMID 31944697)